Activation of the signaling pathway can be suppressed by inhibiting various sites on the PI3K/AKT/PTEN signaling pathway
Precision diagnosis and treatment of PI3K/AKT/PTEN signaling pathway in HR-positive advanced breast cancer: perspectives from Chinese experts. Chengcheng Gong, et al. Transl Breast Cancer Res. 2025;6(NA). PMC12593991, F2

The activation of the signaling pathway can be suppressed by inhibiting various sites on the PI3K/AKT/PTEN signaling pathway. AKT, protein kinase B; AKTi, protein kinase B inhibitor; mTORC2, mammalian target of rapamycin complex 2; mTORi, mammalian target of rapamycin inhibitor; PI3K, phosphoinositide 3-kinase; PIP2, phosphatidylinositol-4,5-bisphosphate; PIP3, phosphatidylinositol-3,4,5-triphosphate; PTEN, phosphatase and tensin homolog

Automatic matches of the figure's words to Homo sapiens gene names (unchecked): PIK3CA, PIK3CB, PIK3CD, PIK3CG, PIK3R3, PIK3R4, PIK3R5, PIK3R6, PIK3R1, PIK3R2, PTEN, AKT1, AKT2, AKT3, MAPKAP1, MTOR, RICTOR, MLST8, RPTOR
